MNXR187002: reaction in the MetaNetX namespace

Reaction: H(+) [side 1] + ADP [side 1] + Glycerophosphodiesters [side 1] + phosphate [side 1] = ATP [side 1] + Glycerophosphodiesters [side 2] + H2O [side 1]
Mass and charge balanced. Transport between compartments.
Compounds:
- H(+) (MNXM1; mnx:PROTON), H, charge 1, SMILES [H+]
- ADP (MNXM40333; chebi:456216), C10H12N5O10P2, charge -3, SMILES NC1=NC=NC2=C1N=CN2[C@@H]1O[C@H](COP(=O)([O-])OP(=O)([O-])[O-])[C@@H](O)[C@H]1O
- Glycerophosphodiesters (MNXM526002; seedM:cpd27183), C3H7O6P*, charge -1, SMILES [*]OP(=O)([O-])OC[C@H](O)CO
- phosphate (MNXM9; chebi:43474), HO4P, charge -2, SMILES [H]OP(=O)([O-])[O-]
- ATP (MNXM3; chebi:30616), C10H12N5O13P3, charge -4, SMILES NC1=NC=NC2=C1N=CN2[C@@H]1O[C@H](COP(=O)([O-])OP(=O)([O-])OP(=O)([O-])[O-])[C@@H](O)[C@H]1O
- H2O (WATER; mnx:WATER), H2O, charge 0, SMILES [H]O[H]

The same reaction in each source database:
- ModelSEED rxn46666: H2O [inside] + ATP [inside] + Glycerophosphodiesters [outside] = ADP [inside] + Phosphate [inside] + H+ [inside] + Glycerophosphodiesters [inside]
